Drug group: Danofloxacin
KEGG drug group DG01227

Class:
  Antibacterial
  DG01550  Quinolone
  DG01549  Fluoroquinolone

Members:
  D07774  Danofloxacin (INN)
  D03646  Danofloxacin mesylate (USAN)
  D11101  Danofloxacin mesilate hydrate (JAN)
